MNXR100739: Heparan sulfate proteoglycan exchange

Reaction: Heparan sulfate proteoglycan (MNXM7411) [side 1] = Heparan sulfate proteoglycan (MNXM7411) [side 2]
Mass and charge balanced. Transport between compartments.
Compounds:
- Heparan sulfate proteoglycan (MNXM7411; biggM:hspg)

The same reaction in each source database:
- BiGG EX_hspg_e (Heparan sulfate proteoglycan exchange): Heparan sulfate proteoglycan [model boundary] = Heparan sulfate proteoglycan [extracellular]
- BiGG HSPGt (Heparan sulfate transport, golgi to extracellular): Heparan sulfate proteoglycan [extracellular] = Heparan sulfate proteoglycan [Golgi]
- BiGG HSPGtly (Heparan sulfate transport, extracellular to lysosome): Heparan sulfate proteoglycan [lysosome] = Heparan sulfate proteoglycan [extracellular]
